# Benproperine
KEGG drug group DG01081

[Members]
D07512  Benproperine (INN)
D01427  Benproperine phosphate (JAN)

[Comment]
ATC code: R05DB02
